EC 3.3.2.1: isochorismatase (BRENDA)
Reaction: isochorismate + H2O = (2S,3S)-2,3-dihydroxy-2,3-dihydrobenzoate + pyruvate
Class: Hydrolases > Acting on ether bonds > Ether hydrolases
Synonyms: 2,3 dihydro-2,3 dihydroxybenzoate synthase, 2,3-dihydro-2,3-dihydroxybenzoate synthase, 2,3-dihydroxy-2,3-dihydrobenzoate synthase, 2,3-dihydroxy-2,3-dihydrobenzoic synthase, AngB, EntB, IHL, IPL, ISC, ISOC2, isochorismatase, isochorismatase domain containing 2, isochorismatase hydrolase, Mhpg, PchB, SOI1
KEGG pathways: Biosynthesis of secondary metabolites
MetaCyc pathways: 2,3-dihydroxybenzoate biosynthesis
BRENDA pathways: enterobactin biosynthesis

Young, I.G.; Gibson, F. Regulation of the enzymes involved in the biosynthesis of 2,3-dihydroxybenzoic acid in Aerobacter aerogenes and Escherichia coli (1969), Biochim. Biophys. Acta, 177, 401-411.
Organisms: Klebsiella aerogenes
Natural substrates and products: isochorismate + H2O -> 2,3-dihydroxy-2,3-dihydrobenzoate + pyruvate
Inhibitors (-): Fe2+

Rusnak, F.; Liu, J.; Quinn, N.; Berchtold, G.A.; Walsh, C.T. Subcloning of the enterobactin biosynthetic gene entB: expression, purification, characterization, and substrate specificity of isochorismatase (1990), Biochemistry, 29, 1425-1435.
Organisms: Escherichia coli
Natural substrates and products: isochorismate + H2O -> 2,3-dihydroxy-2,3-dihydrobenzoate + pyruvate (biosynthesis of enterobactin)
Substrates and products: (+/-)-3-[(1-carboxyethenyl)oxy]-2-hydroxy-6-cyclohexene-1-carboxylic acid + H2O -> 3,4-dihydroxy-cyclohex-1-enecarboxylic acid + pyruvate; (+/-)-3-[(1-carboxyethenyl)oxy]-cyclohepta-1,6-diene-1-carboxylate + H2O -> (S)-3-hydroxy-cyclohepta-1,6-dienecarboxylic acid + pyruvate (i.e. (S)-3-(1-carboxyvinyloxy)-cyclohepta-1,6-dienecarboxylic acid); (+/-)-3-[(carboxyethenyl)oxy]-1-cyclohexene-1-carboxylic acid + H2O -> (S)-3-hydroxycyclohex-1-enecarboxylic acid + pyruvate; (+/-)-cis-3-[(carboxyethenyl)oxy]-4-cyclohexene-1-carboxylic acid + H2O -> (R)-5-hydroxycyclohex-3-enecarboxylic acid + pyruvate; chorismate + H2O -> 3,4-dihydroxy-cyclohexa-1,5-dienecarboxylic acid + pyruvate (slow hydrolysis); isochorismate + H2O -> 2,3-dihydroxy-2,3-dihydrobenzoate + pyruvate
Inhibitors (-): (+/-)-3-[(carboxyethenyl)oxy]-6-hydroxy-1-benzoic acid (i.e. 5-(1-carboxyvinyloxy)-2-hydroxybenzoic acid); 3-[(carboxyethenyl)oxy]benzoic acid (i.e. 3-(1-carboxyvinyloxy)benzoic acid)
KM: 0.015 mM for isochorismate; 0.023 mM for (+/-)-3-[(1-carboxyethenyl)oxy]-2-hydroxy-6-cyclohexene-1-carboxylic acid; 0.086 mM for (+/-)-3-[(carboxyethenyl)oxy]-1-cyclohexene-1-carboxylic acid; 0.12 mM for (+/-)-3-[(1-carboxyethenyl)oxy]-cyclohepta-1,6-diene-1-carboxylate; 0.28 mM for (+/-)-cis-3-[(carboxyethenyl)oxy]-4-cyclohexene-1-carboxylic acid; 35 mM for chorismate
kcat: 5.17 s-1 for (+/-)-3-[(1-carboxyethenyl)oxy]-2-hydroxy-6-cyclohexene-1-carboxylic acid; 9 s-1 for (+/-)-3-[(1-carboxyethenyl)oxy]-cyclohepta-1,6-diene-1-carboxylate; 10 s-1 for isochorismate; 16.3 s-1 for (+/-)-cis-3-[(carboxyethenyl)oxy]-4-cyclohexene-1-carboxylic acid; 21.7 s-1 for (+/-)-3-[(carboxyethenyl)oxy]-1-cyclohexene-1-carboxylic acid; 217 s-1 for chorismate
Subunits: pentamer (5 * 35000, SDS-PAGE)
Molecular weight: 35000 Da (5 * 35000, SDS-PAGE); 159000 Da (gel filtration)
pH optimum: 6.5-7.5
Storage: -20°C, 25 mM Tris buffer, pH 8.0, 5 mM dithiothreitol, 50% glycerol, stable for several months

Nahlik, M.S.; Fleming, T.P.; McIntosh, M.A. Cluster of genes controlling synthesis and activation of 2,3-dihydroxybenzoic acid in production of enterobactin in Escherichia coli (1987), J. Bacteriol., 169, 4163-4170.
Organisms: Escherichia coli
Subunits: pentamer (5 * 32554, sequence of DNA)
Molecular weight: 32554 Da (5 * 32554, sequence of DNA)

Hantash, F.M.; Earhart, C.F. Membrane association of the Escherichia coli enterobactin synthase proteins EntB/G, EntE, and EntF (2000), J. Bacteriol., 182, 1768-1773.
Organisms: Escherichia coli
Localisation: cytosol (predominantly); membrane (small fraction membrane-bound, predominantly cytosolic)

Muller, R.; Breuer, M.; Wagner, A.; Schmidt, K.; Leistner, E. Bacterial production of transdihydroxycyclohexadiene carboxylates by metabolic pathway engineering (1996), Microbiology, 142, 1005-1012.
Organisms: Klebsiella pneumoniae
Natural substrates and products: isochorismate + H2O -> 2,3-dihydroxy-2,3-dihydrobenzoate + pyruvate
Application: synthesis (synthesis of homochiral cis-cyclohexa-3,5-diene-1,2-diols)

Welch, T.J.; Chai, S.; Crosa, J.H. The overlapping angB and angG genes are encoded within the trans-acting factor region of the virulence plasmid in Vibrio anguillarum: essential role in siderophore biosynthesis (2000), J. Bacteriol., 182, 6762-6773.
Organisms: Vibrio anguillarum
Substrates and products: isochorismate + H2O -> 2,3-dihydroxy-2,3-dihydrobenzoate + pyruvate
Subunits: x * 32400, calculated, x * 37000., SDS-PAGE
Molecular weight: 32400 Da (x * 32400, calculated, x * 37000., SDS-PAGE)
Cloning: angB gene, involved in anguibactin biosynthesis
Names used: AngB

Kunzler, D.E.; Sasso, S.; Gamper, M.; Hilvert, D.; Kast, P. Mechanistic insights into the isochorismate pyruvate lyase activity of the catalytically promiscuous PchB from combinatorial mutagenesis and selection (2005), J. Biol. Chem., 280, 32827-32834.
Organisms: Pseudomonas aeruginosa
Protein: isoform PchB, possessing mainly chorismate lyase activity
Reaction and mechanism: isochorismate + H2O = (2S,3S)-2,3-dihydroxy-2,3-dihydrobenzoate + pyruvate ((1,5)-sigmatropic reaction mechanism that invokes electrostatic catalysis)
Substrates and products: Chorismate -> Prephenate (promiscuous reaction); isochorismate + H2O -> 2,3-dihydroxy-2,3-dihydrobenzoate + pyruvate (main reaction)
KM: 0.1 mM for isochorismate (mutant R54K, pH 7.5, 30°C); 0.27 mM for isochorismate (mutant Q91N, pH 7.5, 30°C); 1.06 mM for isochorismate (wild-type, pH 7.5, 30°C)
kcat: 0.003 s-1 for chorismate (mutant R54K, pH 7.5, 30°C); 0.0062 s-1 for chorismate (mutant Q91N, pH 7.5, 30°C); 0.085 s-1 for chorismate (wild-type, pH 7.5, 30°C); 0.1 s-1 for isochorismate (mutant R54K, pH 7.5, 30°C); 0.27 s-1 for isochorismate (mutant Q91N, pH 7.5, 30°C); 1.06 s-1 for isochorismate (wild-type, pH 7.5, 30°C)
Variants: Q91N (4fold reduction in kcat-value of enzymic activity, 10fold reduction in chorismate mutase activity); R54K (1000fold reduction in enzymic and in chorismate mutase activity)
Names used: IPL; PchB

Caruthers, J.; Zucker, F.; Worthey, E.; Myler, P.J.; Buckner, F.; Van Voorhuis, W.; Mehlin, C.; Boni, E.; Feist, T.; Luft, J.; Gulde, S.; Lauricella, A.; Kaluzhniy, O.; Anderson, L.; Le Trong, I.; Holmes, M.A.; Earnest, T.; Soltis, M.; Hodgson, K.O.; Hol, W.G.; Merritt, E.A. Crystal structures and proposed structural/functional classification of three protozoan proteins from the isochorismatase superfamily (2005), Protein Sci., 14, 2887-2894.
Organisms: Leishmania donovani, Leishmania major, Trypanosoma cruzi
Reaction and mechanism: isochorismate + H2O = (2S,3S)-2,3-dihydroxy-2,3-dihydrobenzoate + pyruvate (extended active site is formed by inter-subunit association within a tetramer) [Leishmania donovani, Trypanosoma cruzi, Leishmania major]
Subunits: extended active site is formed by inter-subunit association within a tetramer [Leishmania donovani, Trypanosoma cruzi, Leishmania major]

Drake, E.J.; Nicolai, D.A.; Gulick, A.M. Structure of the EntB multidomain nonribosomal peptide synthetase and functional analysis of its interaction with the EntE adenylation domain (2006), Chem. Biol., 13, 409-419.
Organisms: Escherichia coli
Protein: entB (P0ADI4)
Variants: D227R (mutant constructed for functional analysis of EntB-EntE interaction); D240R (mutant constructed for functional analysis of EntB-EntE interaction); D244R (mutant constructed for functional analysis of EntB-EntE interaction); D263R (mutant constructed for functional analysis of EntB-EntE interaction); F264E (mutant constructed for functional analysis of EntB-EntE interaction); I239D (mutant constructed for functional analysis of EntB-EntE interaction); K269E (mutant constructed for functional analysis of EntB-EntE interaction); M249E (mutant constructed for functional analysis of EntB-EntE interaction); R247E (mutant constructed for functional analysis of EntB-EntE interaction); S245A (mutant constructed for functional analysis of EntB-EntE interaction)
Subunits: dimer
Molecular weight: 33090 Da (calculated molecular mass); 33100 Da (determinecd by MALDI-TOF spectrometry)
Crystal structure: the crystal structure of the EntB protein is determined at a resolution of 2.3 A
Cloning: into the pGEM7z and the pET15bTEV vector for expression in Escherichia coli BL21DE3 cells
Purification: purification is obtained by two metal chelate chromatography steps seperated by emoval of the His tag with TEV protease
Names used: EntB (contains an N-terminal isochorismate lyase domain)

Huang, X.; Shi, Z.; Wang, W.; Bai, J.; Chen, Z.; Xu, J.; Zhang, D.; Fu, S. Identification and characterization of a novel protein ISOC2 that interacts with p16INK4a (2007), Biochem. Biophys. Res. Commun., 361, 287-293.
Organisms: Homo sapiens, Mus musculus
Natural substrates and products: isochorismate + H2O -> 2,3-dihydroxy-2,3-dihydrobenzoate + pyruvate [Mus musculus, Homo sapiens]
Source tissue: HEK-293T cell [Homo sapiens]; liver (a yeast two-hybrid assay is performed to screen the proteins interacting with p16INK4a in pretransformed human liver cDNA library, ISOC2 is identified as an interacting protein) [Homo sapiens]; stomach [Mus musculus]; urinary tract [Mus musculus]; uterus [Mus musculus]
Molecular weight: 23000 Da (determinated by Western blot analysis) [Homo sapiens]
Cloning: ISOC2 cDNA is cloned into the pECFP and pCMV-HA vector [Homo sapiens]
Names used: ISOC2 [Mus musculus, Homo sapiens]; isochorismatase [Mus musculus, Homo sapiens]; isochorismatase domain containing 2 [Mus musculus, Homo sapiens]

Maruyama, C.; Hamano, Y. The biological function of the bacterial isochorismatase-like hydrolase SttH (2009), Biosci. Biotechnol. Biochem., 73, 2494-2500.
Organisms: Verticillium dahliae
Protein: highly, Vd1396-9, and weakly, Vs06-14, aggressive isolates from soil
Natural substrates and products: isochorismate + H2O -> 2,3-dihydroxy-2,3-dihydrobenzoate + pyruvate (isochorismatase converts isochorismate, in the presence of water, to 2,3-dihydroxybenzoate and pyruvate and inhibits salicylic acid formation)
Substrates and products: isochorismate + H2O -> 2,3-dihydroxy-2,3-dihydrobenzoate + pyruvate
Function: metabolism (the biosynthesis of salicylic acid in plants occurs through phenylpropanoid and isochorismate pathways); physiological function (isochorismatase hydrolase may be acting as a plant-defense suppressor produced by the highly aggressive isolate to overcome host resistance)
Source tissue: proteomic analysis of highly, Vd1396-9, and weakly, Vs06-14, aggressive isolates from soil, isochorismatase family motifs occur in the secretome of five phytopathogenic but in no species of non-phytopathogenic filamentous ascomycete fungi

Hubrich, F.; Mordhorst, S.; Andexer, J.N. Cinnamic acid derivatives as inhibitors for chorismatases and isochorismatases (2013), Bioorg. Med. Chem. Lett., 23, 1477-1481.
Organisms: Escherichia coli
Natural substrates and products: isochorismate + H2O -> (2S,3S)-2,3-dihydroxy-2,3-dihydrobenzoate + pyruvate
Inhibitors (-): disodium 3-(2-carboxylatoethyl)benzoate; disodium 3-[(E)-2-carboxylatoethenyl]benzoate
Ki: 0.122 mM for disodium 3-[(E)-2-carboxylatoethenyl]benzoate (pH and temperature not specified in the publication); 0.282 mM for disodium 3-(2-carboxylatoethyl)benzoate (pH and temperature not specified in the publication)
IC50: 0.209 mM for disodium 3-[(E)-2-carboxylatoethenyl]benzoate (pH and temperature not specified in the publication); 0.472 mM for disodium 3-(2-carboxylatoethyl)benzoate (pH and temperature not specified in the publication)
Names used: EntB

Liu, S.; Zhang, C.; Li, N.; Niu, B.; Liu, M.; Liu, X.; Wie, T.; Zhu, D.; Huang, Y.; Xu, S.; Gu, L. Structural insight into the ISC domain of VibB from Vibrio cholerae at atomic resolution: a snapshot just before the enzymatic reaction (2012), Acta Crystallogr. Sect. D, 68, 1329-1338.
Organisms: Vibrio cholerae, Vibrio cholerae N16961
Protein: vibB (P0C6D3) (O1 biovar El Tor) [Vibrio cholerae, Vibrio cholerae N16961]
Natural substrates and products: isochorismate + H2O -> (2S,3S)-2,3-dihydroxy-2,3-dihydrobenzoate + pyruvate [Vibrio cholerae, Vibrio cholerae N16961]
Variants: D35N (the mutation results in almost complete loss of enzyme activity) [Vibrio cholerae]; H34A (the mutant has about 80% of wild type activity) [Vibrio cholerae]; H34N (the mutant has about 35% of wild type activity) [Vibrio cholerae]; K118A (the mutant has about 30% of wild type activity) [Vibrio cholerae]; K118H (the mutation results in almost complete loss of enzyme activity) [Vibrio cholerae]; K118N (the mutation results in almost complete loss of enzyme activity) [Vibrio cholerae]
Crystal structure: sitting drop vapor diffusion method, using 50 mM CaCl2, 0.1 M bis-Tris pH 6.5, 28% (w/v) polyethylene glycol monomethyl ether 550, 1% (w/v) n-octyl-beta-D-glucoside at 20°C [Vibrio cholerae]
Cloning: expressed in Escherichia coli BL21(DE3) cells [Vibrio cholerae]
Purification: Ni2+ chelating Sepharose column chromatography and Superdex 200 gel filtration [Vibrio cholerae]
Names used: ISC [Vibrio cholerae]

Goral, A.M.; Tkaczuk, K.L.; Chruszcz, M.; Kagan, O.; Savchenko, A.; Minor, W. Crystal structure of a putative isochorismatase hydrolase from Oleispira antarctica (2012), J. Struct. Funct. Genomics, 13, 27-36.
Organisms: Oleispira Antarctica
Protein: OLEI00908_1_189 (L7MTK1)
Natural substrates and products: isochorismate + H2O -> (2S,3S)-2,3-dihydroxy-2,3-dihydrobenzoate + pyruvate
Subunits: homodimer (x-ray crystallography)
Names used: IHL; isochorismatase hydrolase

Wang, J.; Zhu, Y.; Zhao, G.; Zhu, J.; Wu, S. Characterization of a recombinant (+)-gamma-lactamase from Microbacterium hydrocarbonoxydans which provides evidence that two enantiocomplementary gamma-lactamases are in the strain (2015), Appl. Microbiol. Biotechnol., 99, 3069-3080.
Organisms: Microbacterium hydrocarbonoxydans
Protein: A0A077AY47 (additionally acts as (+)-gamma-lactamase and as amidase, EC 3.5.1.4)
Variants: C118A (complete loss of activity); D9A (complete loss of activity); H51A (complete loss of activity); K84A (9% decrease in activity compared to wild-type); Q11A (20% decrease in activity compared to wild-type)
Subunits: dimer (2 * 19700, calculated, 2 * 20000, SDS-PAGE)
Molecular weight: 19700 Da (2 * 19700, calculated, 2 * 20000, SDS-PAGE); 20000 Da (2 * 19700, calculated, 2 * 20000, SDS-PAGE); 39000 Da (gel filtration); 40000 Da (PAGE)
pH optimum: 8
Temperature optimum: 60 °C
pH stability: 6-10 (stable within)
Thermal stability: 60 °C (30 min, 38% residual activity)
Names used: Mhpg

Du, J.; Deng, T.; Ma, Q. Crystal structures of the isochorismatase domains from Vibrio anguillarum (2017), Biochem. Biophys. Res. Commun., 490, 827-833 .
Organisms: Vibrio anguillarum, Vibrio anguillarum 775, Vibrio anguillarum ATCC 68554
Protein: vabB (Q5DK16), Q6W4P9 (vabB (Q5DK16): i.e. Listonella anguillarum; Q6W4P9: i.e. Listonella anguillarum) [Vibrio anguillarum, Vibrio anguillarum 775, Vibrio anguillarum ATCC 68554]
Natural substrates and products: isochorismate + H2O -> (2S,3S)-2,3-dihydroxy-2,3-dihydrobenzoate + pyruvate [Vibrio anguillarum, Vibrio anguillarum 775, Vibrio anguillarum ATCC 68554]
Inhibitors (-): structure-based design of virulence inhibitors against Vibrio anguillarum, overview. The isochorismatase family can bind endogenous metabolite during the hetero-expression process, which is likely nicotinic acid, nicotinamide or pyrazinic acid, based on structural analysis and affinity prediction; structure-based design of virulence inhibitors against Vibrio anguillarum, overview. The isochorismatase family can bind endogenous metabolite during the hetero-expression process, which is likely nicotinic acid, nicotinamide or pyrazinic acid, based on structural analysis and affinity prediction [Vibrio anguillarum]
Function: isochorismatase domains of AngB and VabB from Vibrio anguillarum, which are required to synthesize the critical virulence factor siderophore, are highly similar to known isochorismatases in fold and active site. Active site structure analysis, overview [Vibrio anguillarum]; physiological function (isochorismatase (ISC) converts isochorismate to (2S,3S)-2,3-dihydroxy-2,3-dihydrobenzoate, which is a critical step for the siderophore synthesis. Two different siderophores, anguibactin and vanchrobactin, are described in Vibrio anguillarum, both siderophores belong to the catecholate group, sharing a 2,3-dihydroxybenzoic acid (DHBA) moiety) [Vibrio anguillarum]
Subunits: hexamer (six polypeptide chains are located in one asymmetric unit and appear to form hexamer, a trimer of dimers, for each monomer, the helix-sheet-helix sandwich architecture is determined) [Vibrio anguillarum]; homodimer (intersubunit interaction analysis) [Vibrio anguillarum]
Crystal structure: purified recombinant detagged AngB-ISC, sitting drop vapor diffusion, mixing of 18 mg/ml protein in 10 mM HEPES, pH 7.5, 500 mM NaCl, and 1 mM DTT, with reservoir solution containing 0.1 M Tris-HCl, pH 8.5, 2 M Li2SO4, and 2% PEG 400, at 20°C, X-ray diffraction structure determination and analysis, molecular replacement using structure VibB-ISC (PDB ID 3TB4) as the searching model, with two monomers in an asymmetric unit [Vibrio anguillarum]; purified recombinant detagged VabB-ISC, sitting drop vapor diffusion, mixing of 18 mg/ml protein in 10 mM HEPES, pH 7.5, 150 mM NaCl, and 1 mM DTT, with reservoir solution containing 10% PEG 8000, 0.1 M imidazole, and 0.2 M calcium acetate, at 20°C, X-ray diffraction structure determination and analysis, molecular replacement using the AngB-ISC dimer as search model [Vibrio anguillarum]
Cloning: gene angB-ISC encoding residues 1-216, recombinant expression of N-terminally His6-tagged enzyme in Escherichia coli strain BL21(DE3) [Vibrio anguillarum]; gene vabB-ISC encoding residues 1-217, recombinant expression of N-terminally His6-tagged enzyme in Escherichia coli strain BL21(DE3) [Vibrio anguillarum]
Purification: recombinant N-terminally His6-tagged AngB-ISC encoding residues 1-216 from Escherichia coli strain BL21(DE3) by nickel affinity chromatography, tag cleavage by TEV protease, another step of nickel affinity chromatography, and gel filtration [Vibrio anguillarum]; recombinant N-terminally His6-tagged VabB-ISC encoding residues 1-217 from Escherichia coli strain BL21(DE3) by nickel affinity chromatography, tag cleavage by TEV protease, another step of nickel affinity chromatography, and gel filtration [Vibrio anguillarum]
Names used: AngB [Vibrio anguillarum]; AngB-ISC [Vibrio anguillarum]; ISC [Vibrio anguillarum]; isochorismate lyase [Vibrio anguillarum]; VabB [Vibrio anguillarum]; VabB-ISC [Vibrio anguillarum]